3R-all-trans-3-hydroxyretinol-RBPs (cpd22095) in ModelSEED biochemistry

formula C20H30O2R, charge 0; SMILES *~OC/C=C(C)/C=C/C=C(C)/C=C/C1=C(C)C[C@@H](O)CC1(C)C

Synonyms: a (3R)-all-trans-3-hydroxyretinol-[retinoid-binding protein]

MetaCyc 3R-all-trans-3-hydroxyretinol-RBPs

Consumed in:
- NADP + 3R-all-trans-3-hydroxyretinol-RBPs <=> NADPH + H+ + 3R-All-trans-3-hydroxyretinal-RBPs (rxn23616, EC 1.1.1.-)
- 3R-all-trans-3-hydroxyretinol-RBPs <=> 3S-all-trans-3-hydroxyretinol-RBPs (rxn23623, EC 5.1.2.-)